Automatic matches of the figure's words to Homo sapiens gene names (unchecked): LSS, TGFB1, IGF1, GAB1, ICAM1, VCAM1, TNF, NLRP3, KLF2, MTOR, IL1B, ATF2

Caption: Shear stress and atherosclerosis. Shear stress can activate IGF-1, TGFβ1, and PDGF, while increased AKT phosphorylation may be mediated by PI3K. The serine/threonine kinase p70S6k is believed to play a critical role in the regulation of protein synthesis and activation of VSMC differentiation via the PI3K–Akt-dependent activation of the mTOR pathway. PECAM-1 transmits the mechanical signal via VE-cadherin to VEGFR2, which then activates intracellular signaling via PI3K. PI3K further phosphorylates Akt, which leads to eNOS phosphorylation and subsequent NO release. Shear stress-induced phosphorylation of GAB1 and the association with SHP2 are essential for PKA activation, which increases NO production. Shear stress can induce VCAM-1, ICAM-1, E-selection, MCP-1, IL-8, TNF-α, interferon-g, VEGF, IL-6, IL-8, and IL-15. KLF-2 can be induced by LSS and inhibit the MAPK pathway via inhibition of JNK and its downstream targets ATF2/c-Jun, and the expression of ICAM-1, VCAM-1, and E-selectin. The suppressive effects of KLF-2 are attributed to inactivation of the proinflammatory AP-1 family of transcription factors by inhibiting phosphorylation and nuclear localization of c-Jun and ATF2, thereby reducing NF-κB-mediated transcription. LSS can increase MEF2 transcriptional activity via upregulation of the transcriptional activity of ERK5. MEK5 is activated by LSS and catalyzes the phosphorylation of ERK5, which results in activation of MEF2 and subsequent synthesis of KLF-2. ERK5 is a key factor that inhibits endothelial inflammation by ERK5 and TNF. TNF significantly increases NF-κB activity and VCAM-1 and ICAM-1 expression via Rac-1 activation and ROS generation. LSS increases intracellular antioxidant levels as a result of Nrf2 activation, thereby preventing excess ROS/RNS production. ROS are crucial for NF-κB signaling downstream of TNF and may also lead to the formation of NACHT, LRR, and PYD domain-containing protein 3 inflammasomes, which activate both IL-1b and IL-18. Nrf2 is activated by HSS. Nrf2 prevents onset of a proinflammatory state via negative regulation of the MAPK pathway. On one hand, Nrf2 suppresses the upstream activators p38 and MAPK kinases 3 and 6, while on the other, it enhances activity of MKP-1, a negative regulator of p38 and JNK, by altering its redox state and promoting the catalytically active, reduced form of MKP-1, which leads to suppressed expression of the adhesion molecule VCAM-1. HSS, high shear stress; LSS, laminar shear stress; ROS, reactive oxygen species; PI3K, phosphatidylino-sitol 3-kinase; IGF, insulin-like growth factor; TGFβ1, transforming growth factor β1; PDGF, platelet-derived growth factor; MCP-1, monocyte chemoattractant protein-1; TNF, tumor necrosis factor; IL, interleukin; VEGFR2, vascular endothelial growth factor receptor 2; VCAM-1, vascular cell adhesion molecule-1; ICAM-1, intracellular adhesion molecule 1; JNK, Jun NH (2)-terminal kinase; NF-κB, nuclear factor-κB; KLF-2, Kruppel-like factor-2; MAPK, mitogen-activated protein kinase; ATF2, activated transcription factor 2; MEF2, myocyte enhancer factor 2; ERK5, extracellular signal-regulated kinase 5; MEK5, methyl ethyl ketone 5; RNS, reactive nitrogen species; NO, nitric oxide; eNOS, endothelial nitric oxide synthase; PECAM-1, platelet endothelial cell adhesion molecule-1; PKA, protein kinase A.
Paper: Shear Stress in Autophagy and Its Possible Mechanisms in the Process of Atherosclerosis. Feng-Xia Guo, et al. DNA Cell Biol. 2017 May 1;36(5):335-346. PMC5421515, F1
Pathway figure: Shear Stress in Autophagy and Its Possible Mechanisms in the Process of Atherosclerosis
